Organism: Klebsiella pneumoniae subsp. pneumoniae (strain ATCC 700721 / MGH 78578)

Member: UDP-N-acetyl-D-mannosaminuronic acid transferase, gene wecG (KPN78578_42430), UniProt A6TGI3, EC 2.4.1.180
  UDP-N-acetyl-alpha-D-mannosaminouronate + N-acetyl-alpha-D-glucosaminyl-di-trans,octa-cis-undecaprenyl diphosphate = beta-D-ManNAcA-(1->4)-alpha-D-GlcNAc-di-trans,octa-cis-undecaprenyl diphosphate + UDP + H(+) [RHEA:28366]
  Evidence for the pathway: by sequence model

Pathway: enterobacterial common antigen biosynthesis (bacterial outer membrane biogenesis) in Klebsiella pneumoniae subsp. pneumoniae (strain ATCC 700721 / MGH 78578).
